An enzyme

Reaction
- UDP-beta-L-rhamnose + a flavonol 3-O-beta-D-glucoside = UDP + a flavonol 3-O-[alpha-L-rhamnosyl-(1->6)-beta-D-glucoside]

Reactions in KEGG
- UDP-L-rhamnose + Flavonol 3-O-beta-D-glucoside <=> UDP + Flavonol 3-O-[alpha-L-rhamnosyl-(1->6)-beta-D-glucoside] (R03880)
- Isoquercitrin + UDP-L-rhamnose <=> Rutin + UDP (R04900)
- Kaempferol 3-O-glucoside + UDP-L-rhamnose <=> Kaempferol-3-O-rutinoside + UDP (R12046)

Substrates
- UDP-beta-L-rhamnose; flavonol 3-O-beta-D-glucoside

Products
- UDP; flavonol 3-O-[alpha-L-rhamnosyl-(1->6)-beta-D-glucoside]

Pathways
- Flavone and flavonol biosynthesis (map00944)
- Metabolic pathways (map01100)
- Biosynthesis of secondary metabolites (map01110)

This enzyme is flavonol-3-O-glucoside L-rhamnosyltransferase.
EC 2.4.1.159
Class: Transferases > Glycosyltransferases > Hexosyltransferases
Systematic name: UDP-beta-L-rhamnose:flavonol-3-O-beta-D-glucoside 6''-O-L-rhamnosyltransferase (configuration-inverting)
Also called: uridine diphosphorhamnose-flavonol 3-O-glucoside rhamnosyltransferase; UDP-rhamnose:flavonol 3-O-glucoside rhamnosyltransferase; UDP-L-rhamnose:flavonol-3-O-D-glucoside 6''-O-L-rhamnosyltransferase

Comment
- A configuration-inverting rhamnosyltransferase that converts flavonol 3-O-glucosides to 3-O-rutinosides. Also acts, more slowly, on rutin, quercetin 3-O-galactoside and flavonol 3-O-rhamnosides.

Orthologs
- flavonol-3-O-glucoside L-rhamnosyltransferase (FG2, K22772)

History
- EC 2.4.1.159 created 1986, modified 2015

References
- Kleinehollenhorst G et al. Formation of flavonol 3-O-diglycosides and flavonol 3-O-triglycosides by enzyme extracts from anthers of Tulipa cv apeldoorn - characterization and activity of 3 different O-glycosyltransferases during anther development. Z Natursforsch C: Biosci 37:587-599 (1982)
- Jones P et al. UGT73C6 and UGT78D1, glycosyltransferases involved in flavonol glycoside biosynthesis in Arabidopsis thaliana. J Biol Chem 278:43910-8 (2003) PMID:12900416
